Inflammatory crosstalk and anti-inflammatory mechanisms in the angiotensin II-induced fibrosis pathway
Inflammation pathways as therapeutic targets in angiotensin II induced atrial fibrillation. Ailin Hou, et al. Front Pharmacol. 2025;16(NA). PMC11911380, F2

Inflammatory crosstalk and anti-inflammatory mechanisms in the angiotensin II-induced fibrosis pathway. (By Figdraw) AngII mediates the PI3K/AKT signaling pathway and participates in upstream PTEN, downstream TGF-ß, m TOR, FoxO3a and e NOS signaling pathways, as well as the P38MAPK, JAK/STAT3 and NF-κB signaling pathways, and NF-κB further activates the NLRP3 inflammatory vesicles, releasing IL-1ẞ, IL-18.Anti-inflammatory drugs act on the corresponding inflammatory pathways. TLR, Toll-like Receptor; IGF 1, Insulin-like growth factor 1 ;TNF, Tumor necrosis factor; TGF-B, Transforming growth factor-ß; IL, Interleukins; PI3K,Phosphatidylinositol 3-kinase;PIP3,Phosphatidylinositol Trisphosphate;PDK,Phosphatidylinositol-dependent kinase;FoxO3a, Forkhead box 03;mTOR, The Mechanistic Target of Rapamycin;e NOS,Endothelial nitric oxide synthas;JAK,Janus tyrosine Kinase;STAT,Signal Transducer and Activator of Transcription; NF-κB, Nuclear factor kappa-B protein;NLRP3, NOD-, LRR-, and pyrin domain-containing protein 3

Possible Homo sapiens genes, matched automatically to the figure's text: TNF, RAC1, MAK
